Pathway figure: JAK/STAT Pathway and Its Selective Inhibition in the Treatment of Atopic Dermatitis: A Systematic Review
Paper: The JAK/STAT Pathway and Its Selective Inhibition in the Treatment of Atopic Dermatitis: A Systematic Review. Aikaterini Tsiogka, et al. J Clin Med. 2022 Aug;11(15):4431. PMC9369061, F1
Automatic matches of the figure's words to Homo sapiens gene names (unchecked): JAK1, IL22, TYK2, STAT1, STAT3, IL4, STAT6, JAK3, IL13, JAK2, IL31, TSLP, IL5
Automatic matches of the figure's words to Mus musculus gene names (unchecked): Jak1, Il22, Tyk2, Stat1, Stat3, Il4, Stat6, Jak3, Il13, Jak2, Il31, Tslp, Il5

Caption: The JAK/STAT signaling pathway in atopic dermatitis. Cytokine binding to each receptor triggers the activation of respective JAKs, leading to phosphorylation of STATs and subsequent dimerization, translocation into the nucleus and regulation of gene transcription. IL: interleukin; JAK: janus kinase; STAT: signal transducer and activation of transcription.
